Organism: Homo sapiens
Cofactors: Heme
EC: 1.14.15.4

## Function
Has steroid 11-beta-hydroxylase activity. In addition to this activity, the 18 or 19-hydroxylation of steroids and the aromatization of androstendione to estrone have also been ascribed to cytochrome P450 XIB.

## Reactions catalysed
Corticosterone + Oxygen + Reduced adrenal ferredoxin => 18-Hydroxycorticosterone + Water + Oxidized adrenal ferredoxin
Deoxycorticosterone + Oxygen + Reduced adrenal ferredoxin => Corticosterone + Water + Oxidized adrenal ferredoxin
17-Hydroxyprogesterone + Oxygen + Reduced adrenal ferredoxin => 21-Deoxycortisol + Water + Oxidized adrenal ferredoxin
Cortexolone + Oxygen + Reduced adrenal ferredoxin => Cortisol + Water + Oxidized adrenal ferredoxin
17α,21-Dihydroxypregnenolone + Oxygen + Reduced adrenal ferredoxin => 11b,17a,21-Trihydroxypreg-nenolone + Water + Oxidized adrenal ferredoxin
2 Reduced adrenal ferredoxin + Androstenedione + Oxygen + 2 Hydrogen Ion => 11b-Hydroxyandrost-4-ene-3,17-dione + 2 Oxidized adrenal ferredoxin + Water

Enzyme or complex: Cytochrome P450 11B1 (Cytochrome P450 11B1, mitochondrial, CYP11B1, UniProt P15538)